Cocaine
Mustela putorius furo, Comparative Toxicogenomics Database, MeSH D003042

Effects on cell and tissue processes:
- Cocaine affects regulation of heart rate, in Heart (PMID 1750225)
